ADFP protein (gene ADFP, UniProt Q6FHZ7, HMDBP11389); also called SubName: Adipose differentiation-related protein, SubName: Adipose differentiation-related protein, isoform CRA_b, SubName: cDNA, FLJ93444, highly similar to Homo sapiens adipose differentiation-related protein (ADFP), mRNA

Organism: Homo sapiens
Domains: Perilipin (PF03036)

Associated metabolites
Tridecanoic acid; Myristic acid; Palmitic acid; Heptadecanoyl CoA; Stearic acid; Arachidonic acid; Arachidic acid; Heptadecanoic acid; Pentadecanoic acid

References
PMID 11181995